MNXR156293: 13-methyl-tetra-decanoyl-ACP exchange

Reaction: 13-methyl-tetra-decanoyl-ACP [side 1] = 13-methyl-tetra-decanoyl-ACP [side 2]
Mass and charge balanced. Transport between compartments.
Compounds:
- 13-methyl-tetra-decanoyl-ACP (MNXM1091611; biggM:13mtdACP)

The same reaction in each source database:
- BiGG EX_13mtdACP_e (13-methyl-tetra-decanoyl-ACP exchange): 13-methyl-tetra-decanoyl-ACP [model boundary] = 13-methyl-tetra-decanoyl-ACP [extracellular]
